Possible Homo sapiens genes, matched automatically to the figure's text: PIK3CA, BDNF, NTRK2, IL18, NFE2L2, GPX3, HMOX1

Caption: XYW alleviated olfactory bulbectomy induced depression-like behaviors via activating PIK3CA-AKT1-NFE2L2/BDNF pathway in the cortex and hippocampus.
Paper: Xiaoyao Pills Ameliorate Depression-like Behaviors and Oxidative Stress Induced by Olfactory Bulbectomy in Rats via the Activation of the PIK3CA-AKT1-NFE2L2/BDNF Signaling Pathway. Yafei Ji, et al. Front Pharmacol. 2021;12:643456. PMC8082504, F10
Pathway figure: Xiaoyao Pills Ameliorate Depression-like Behaviors and Oxidative Stress Induced by Olfactory Bulbectomy in Rats via the Activation of the PIK3CA-AKT1-NFE2L2/BDNF Signaling Pathway
